RBBP7: innate immunity interactions
Curated in InnateDB. Organism: Homo sapiens.

- BRCA1 interacts with RBBP7 (physical association). affinity chromatography technology, PMID 11394910; pull down, PMID 11746496
- EZH2 interacts with RBBP7 (physical association). anti bait coimmunoprecipitation, epithelial cell, prostate gland, PMID 24457600; affinity chromatography technology, PMID 24457600
- RBBP7 interacts with Stat3 (physical association). pull down, epithelial cell, embryonic kidney cell line, PMID 24013128
- RBBP7 physically interacts with MBD3L2 (physical interaction). gst pull down, kidney cell line, PMID 15701600; pull down, PMID 15701600
- ZNF219 interacts with RBBP7 (physical association). anti tag coimmunoprecipitation, epithelial cell, embryonic kidney cell line, PMID 26186194